Left side:
- N-hydroxy-L-valine [N-hydroxy-L-valinate]: CHEBI:61140; formula C5H10NO3, charge -1; SMILES CC(C)[C@H](NO)C(=O)[O-]
- reduced [NADPH--hemoprotein reductase]: GENERIC:11964; reactive part FMNH2 (CHEBI:57618)
- O2 [dioxygen]: CHEBI:15379; formula O2, charge 0; SMILES O=O
Right side:
- N,N-dihydroxy-L-valine [N,N-dihydroxy-L-valinate]: CHEBI:61142; formula C5H10NO4, charge -1; SMILES CC(C)[C@@H](C(=O)[O-])N(O)O
- oxidized [NADPH--hemoprotein reductase]: GENERIC:11965; reactive part FMN (CHEBI:58210)
- H2O [water]: CHEBI:15377; formula H2O, charge 0; SMILES O
- H(+) [hydron]: CHEBI:15378; formula H, charge 1; SMILES [H+]
Reaction SMILES (left to right): CC(C)[C@H](NO)C(=O)[O-].CC1=C(C)C=C2C(=C1)NC1=C(NC(=O)NC1=O)N2C[C@H](O)[C@H](O)[C@H](O)COP(=O)([O-])[O-].O=O>>CC(C)[C@@H](C(=O)[O-])N(O)O.CC1=C(C)C=C2C(=C1)/N=C1/C(=O)[N-]C(=O)N=C1N2C[C@H](O)[C@H](O)[C@H](O)COP(=O)([O-])[O-].[H]O[H].[H+]
Status: approved, chemically balanced.

Enzymes curated in Swiss-Prot (4 proteins, 2 organisms):
- Lotus japonicus (Lotus corniculatus var. japonicus): CYP79D4, Isoleucine N-monooxygenase 2 (Q6J540; curator inference; PMID:15122013); CYP79D3, Isoleucine N-monooxygenase 1 (Q6J541; curator inference; PMID:15122013)
- Manihot esculenta (Cassava) (Jatropha manihot): CYP79D2, Valine N-monooxygenase 2 (Q9M7B7; curator inference; PMID:10636899); CYP79D1, Valine N-monooxygenase 1 (Q9M7B8; curator inference; PMID:10636899)

Literature: PMID:10636899, PMID:15122013

These participants make up RHEA:30495: N-hydroxy-L-valine + reduced [NADPH--hemoprotein reductase] + O2 = N,N-dihydroxy-L-valine + oxidized [NADPH--hemoprotein reductase] + H2O + H(+)
Cross-references: MetaCyc RXN-5064; KEGG R10032
Comment: RHEA:30495 part of RHEA:28606
